MNXR165742: glycylpeptide N-tetradecanoyltransferase

Reaction: N-terminal glycyl-[protein] (MNXM1090494) + tetradecanoyl-CoA (MNXM1104283) = N-tetradecanoylglycyl-[protein] (MNXM1090495) + CoA (MNXM727276)
Not balanced or not checked.
Compounds:
- N-terminal glycyl-[protein] (MNXM1090494; rheaG:12666)
- tetradecanoyl-CoA (MNXM1104283; chebi:57385), C35H58N7O17P3S, charge -4, SMILES CCCCCCCCCCCCCC(=O)SCCNC(=O)CCNC(=O)[C@H](O)C(C)(C)COP(=O)([O-])OP(=O)([O-])OC[C@H]1O[C@@H](N2C=NC3=C2N=CN=C3N)[C@H](O)[C@@H]1OP(=O)([O-])[O-]
- N-tetradecanoylglycyl-[protein] (MNXM1090495; rheaG:12667)
- CoA (MNXM727276; chebi:57287), C21H32N7O16P3S, charge -4, SMILES CC(C)(COP(=O)([O-])OP(=O)([O-])OC[C@H]1O[C@@H](N2C=NC3=C2N=CN=C3N)[C@H](O)[C@@H]1OP(=O)([O-])[O-])[C@@H](O)C(=O)NCCC(=O)NCCS
EC numbers: 2.3.1.97 (glycylpeptide N-tetradecanoyltransferase)

The same reaction in each source database:
- Rhea 15521: N-terminal glycyl-[protein] + tetradecanoyl-CoA = N-tetradecanoylglycyl-[protein] + CoA + H(+)
